Myh3 (MGI:MGI:1339709)
Organism: Mus musculus
Type: Gene Ontology causal activity model

Other statements:
- Myh3 (located in contractile muscle fiber) [direct assay: PMID 16810681]
- Myh3 (part of myosin complex (located in cell of skeletal muscle (part of forelimb))) [direct assay: PMID 1728586]